MNXR150538: long-chain fatty acid omega-monooxygenase

Reaction: (9S,10R)-epoxy-octadecanoate + a reduced flavin + O2 = 18-hydroxy-9,10-epoxy-octadecanoate + an oxidized flavin + H2O
Not balanced or not checked.
EC numbers: 1.14.14.80 (long-chain fatty acid omega-monooxygenase)

The same reaction in each source database:
- MetaCyc RXN-9805: 9,10-epoxystearate + dioxygen + a reduced [NADPH-hemoprotein reductase] => 9,10-epoxy-18-hydroxystearate + H2O + an oxidized [NADPH-hemoprotein reductase]
